(R)-S-Lactoylglutathione (cpd02182) in ModelSEED biochemistry

formula C13H20N3O8S, charge -1, mass 378.0; SMILES C[C@@H](O)C(=O)SC[C@H](NC(=O)CC[C@H]([NH3+])C(=O)[O-])C(=O)NCC(=O)[O-]; InChIKey VDYDCVUWILIYQF-CSMHCCOUSA-M

Synonyms: (R)-S-lactoylglutathionate anion; D-lactoylglutathione; S-D-Lactoylglutathione; S-D-lactoylglutathione; S-[(2R)-2-hydroxypropanoyl]-gamma-L-glutamyl-L-cysteinylglycinate; S-lactoyl-glutathione

KEGG C03451; MetaCyc S-LACTOYL-GLUTATHIONE; ChEBI 57474; BiGG lgt__S

Formed in:
- NAD + GSH + D-Lactaldehyde <=> NADH + H+ + (R)-S-Lactoylglutathione (rxn02211)
Consumed in:
- H2O + (R)-S-Lactoylglutathione => GSH + H+ + D-Lactate (rxn01274, EC 3.1.2.6)
- (R)-S-Lactoylglutathione <=> GSH + 2-Oxopropanal (rxn01834, EC 4.4.1.5)
- H2O + (R)-S-Lactoylglutathione => GSH + H+ + Lactate (rxn12983)
- (R)-S-Lactoylglutathione => GSH + D-Lactate (rxn30687)